Relations of Homo sapiens ARGFXP2 in Comparative Toxicogenomics Database, through Pathway Commons

ARGFXP2 is affected by Lactic Acid [PMID 30851411].